MIBiG BGC0000777: lipopolysaccharide

Organism: Escherichia coli (NCBI taxon 562)
Biosynthetic class: saccharide
Locus: AJ426045.2
Annotation: completeness unknown, quality questionable.

Compounds
lipopolysaccharide: C205H366N3O117P5, 4897.1470 Da; SMILES CCCCCCCCCCCCCCCC1[C@H](OC([C@H]([C@@H]1OC(=O)CC(CCCCCCCCCCC)O)O)CO[C@H]2[C@H](C([C@@H](C(O2)CO[C@@]3(CC([C@H](C(O3)C(CO)O)O[C@H]4[C@@H](C([C@@H](C(O4)C(CO)O)OP(=O)(O)OP(=O)(O)OCCN)O[C@@H]5[C@@H](C([C@@H](C(O5)C(CO[C@@H]6[C@@H](C([C@](CO6)(C(CO)O)O)O)O)O)OP(=O)(O)O)O[C@@H]7C(C([C@@H](C(O7)CO[C@@H]8C(C([C@H](C(O8)CO)O)O)O)O)O[C@@H]9C(C([C@H](C(O9)CO)O)O)O[C@@H]1C(C([C@@H](C(O1)CO)O[C@@H]1C(C([C@H](C(O1)CO)O)OC1[C@@H](C(C([C@@H](O1)C)O[C@@H]1C(C([C@@H](C(O1)CO)O)O[C@@H]1C(C[C@H](C(O1)C)O)O)O[C@@H]1C(C([C@H](C(O1)CO)O)O)O)O)O)O)O)O[C@@H]1[C@H](C([C@@H](C(O1)CO)O)O)NC(=O)C)O)O)O)O[C@@]1(CC([C@H](C(O1)C(CO)O)O)O[C@@]1(CC([C@H](C(O1)C(CO)O)O)O)C(=O)O)C(=O)O)C(=O)O)OP(=O)(O)O)OC(=O)CC(CCCCCCCCCCC)OC(=O)CCCCCCCCCCCCC)NC(=O)CC(CCCCCCCCCCC)OC(=O)CCCCCCCCCCC)CP(=O)(O)O; database ids pubchem:11970143

Genes, in cluster order
wzx (CAD19791.1; 418 aa, + strand): putative O antigen flippase. predicted role: biosynthetic, additional; domains Polysacc_synt
wzy (328 aa, + strand)
CAD19793.1 (286 aa, + strand): putative glycosyltransferase. predicted role: biosynthetic, additional; domains Glycos_transf_2
CAD19794.1 (343 aa, + strand): putative glycosyltransferase. predicted role: biosynthetic, additional; domains Glycos_transf_1
CAD19795.1 (381 aa, + strand): putative glycosyltransferase
CAD19796.1 (335 aa, + strand): putative epimerase. predicted role: biosynthetic, additional; domain order NAD_binding_4
CAD19797.1 (401 aa, + strand): putative glycosyltransferase
manC (CAD19798.1; 483 aa, + strand): putative mannose-1-phosphate guanosyltransferase. predicted role: biosynthetic, additional; domains NTP_transf_3, MannoseP_isomer
manB (CAD19799.1; 456 aa, + strand): putative phosphomannomutase

References: PMID 12374825